MNXR114441: 5beta-cholestane-3alpha,7alpha,12alpha-triol,adrenodoxin:oxygen oxidoreductase (26-hydroxylating)

Reaction: 6 an oxidized adrenodoxin (MNXM1195) + (25R)-3alpha,7alpha,12alpha-trihydroxy-5beta-cholestan-26-oate (MNXM730275) + 4 H2O (WATER) = 5 H(+) (MNXM1) + 5beta-cholestane-3alpha,7alpha,12alpha-triol (MNXM730486) + 3 O2 (MNXM735438) + 6 a reduced  adrenodoxin (MNXM804)
Mass and charge balanced.
Compounds:
- an oxidized adrenodoxin (MNXM1195; metacycM:Oxidized-adrenal-ferredoxins), Fe2S2*8, charge 2, SMILES [*][*][Fe+3]1([*][*])[S-2][Fe+3]([*][*])([*][*])[S-2]1
- (25R)-3alpha,7alpha,12alpha-trihydroxy-5beta-cholestan-26-oate (MNXM730275; chebi:58734), C27H45O5, charge -1, SMILES C[C@H](CCC[C@@H](C)[C@H]1CC[C@H]2[C@@H]3[C@H](O)C[C@@H]4C[C@H](O)CC[C@]4(C)[C@H]3C[C@H](O)[C@]12C)C(=O)[O-]
- H2O (WATER; mnx:WATER), H2O, charge 0, SMILES [H]O[H]
- H(+) (MNXM1; mnx:PROTON), H, charge 1, SMILES [H+]
- 5beta-cholestane-3alpha,7alpha,12alpha-triol (MNXM730486; chebi:16496), C27H48O3, charge 0, SMILES CC(C)CCC[C@@H](C)[C@H]1CC[C@H]2[C@@H]3[C@H](O)C[C@@H]4C[C@H](O)CC[C@]4(C)[C@H]3C[C@H](O)[C@]12C
- O2 (MNXM735438; chebi:15379), O2, charge 0, SMILES O=O
- a reduced  adrenodoxin (MNXM804; metacycM:Reduced-adrenal-ferredoxins), Fe2S2*8, charge 1, SMILES [*][*][Fe+2]1([*][*])[S-2][Fe+3]([*][*])([*][*])[S-2]1
EC numbers: 1.14.15.15 (cholestanetriol 26-monooxygenase)

The same reaction in each source database:
- KEGG R11142 (5beta-cholestane-3alpha,7alpha,12alpha-triol,adrenodoxin:oxygen oxidoreductase (26-hydroxylating)): 3alpha,7alpha,12alpha-Trihydroxy-5beta-cholestane + 6 Reduced adrenal ferredoxin + 6 H+ + 3 Oxygen <=> 3alpha,7alpha,12alpha-Trihydroxy-5beta-cholestanoate + 6 Oxidized adrenal ferredoxin + 4 H2O
- MetaCyc RXN-13690: 5beta-cholestane-3alpha,7alpha,12alpha-triol + 6 a reduced  adrenodoxin + 5 H+ + 3 dioxygen => (25R)-3alpha,7alpha,12alpha-trihydroxy-5beta-cholestan-26-oate + 6 an oxidized adrenodoxin + 4 H2O
- ModelSEED rxn43495: 3 O2 + 5 H+ + 3alpha,7alpha,12alpha-Trihydroxycoprostane + 6 Reduced-adrenal-ferredoxins = 4 H2O + 3alpha,7alpha,12alpha-Trihydroxy-5beta-cholestanate + 6 Oxidized-adrenal-ferredoxins
